ModelSEED biochemistry: EC 1.23.5

2 reactions.

rxn42949 | unnamed reaction | H2O + Diatoxanthin => L-Ascorbate + H+ + Diadinoxanthin | EC 1.23.5.-; MetaCyc RXN-19200; not balanced as written (MI:C:-6/H:-6/O:-6)
rxn45706 | unnamed reaction | 2 H2O + Zeaxanthin => 2 L-Ascorbate + 2 H+ + Violaxanthin | EC 1.23.5.1; MetaCyc RXN-13185; not balanced as written (MI:C:-12/H:-12/O:-12)